ERCC1 (excision repair cross-complementing rodent repair deficiency, complementation group 1 (includes overlapping antisense sequence))
Signalling relations curated in SPIKE. Organism: Homo sapiens.

Member of: ERCC1-XPF(ERCC4) (complex)
Upstream: XPA activates (+) ERCC1 by physical interaction [Tsodikov 2007, PMID 17948053]
Interacts with: XPA (Y2H) [PMID 8197174]; ERCC4 (Y2H) [PMID 9722633]; SLX4 (Y2H) [PMID 19596235]; UBL7 (IP) [PMID 16189514]; FANCG [PMID 20518486]